Caption: a,b. Vitagenes and the pathway of cellular stress response. Cumulating misfolded proteins in response to proteotoxic environmental stress conditions triggers the cellular stress response (Figure a). HSPs that are normally bound to HSF1, maintaining it in a repressed state before stress, are titrate away by damaged or misfolded proteins with resulting HSF-1 activation. Multi-step activation of HSF1 involves post-translational modifications, such as hyperphosphorylation and deacetylation, which allow HSF1 to trimerize, translocate into the nucleus, and bind to heat-shock elements (HSEs) in the promoter regions of its target hsp genes. Nutritional antioxidants, including carnosic acid, resveratrol, sulforaphane, dimethyl fumarate, acetyl-L-carnitine or carnosine are able to activate vitagenes, such as heme oxygenase, Hsp70, thioredoxin reductase and sirtuins which represent an integrated system for cellular stress tolerance. Phytochemicals and Acetyl-L-carnitine act through the activation of the vitagene system, with up-regulation of HO-1, Thioredoxin, the GSH and Sirtuin system, results in counteraction of pro-oxidant conditions (Figure b). During aging, a gradual decline in potency of the heat shock response occur and this may prevent repair of protein damage, leading to degeneration and cell death.
Paper: Stress responses, vitagenes and hormesis as critical determinants in aging and longevity: Mitochondria as a “chi”. Carolin Cornelius, et al. Immun Ageing. 2013;10:15-15. PMC3644272, F2
Pathway figure: Stress responses, vitagenes and hormesis as critical determinants in aging and longevity: Mitochondria as a “chi”
